Organism: Nitrosomonas europaea (strain ATCC 19718 / CIP 103999 / KCTC 2705 / NBRC 14298)

Sub-pathway: (S)-malate from fumarate
Step 1 of 1: Fumarate hydratase class II, gene fumC (NE2286), UniProt Q82SM5, EC 4.2.1.2
  (S)-malate = fumarate + H2O [RHEA:12460]
  Location: Cytoplasm
  Evidence for the pathway: by sequence model

Pathway: tricarboxylic acid cycle (carbohydrate metabolism) in Nitrosomonas europaea (strain ATCC 19718 / CIP 103999 / KCTC 2705 / NBRC 14298).
